RCHY1 (ring finger and CHY zinc finger domain containing 1)
Signalling relations curated in SPIKE. Organism: Homo sapiens.

- Downstream: RCHY1 inhibits (-) CDKN1B by ubiquitination [Hattori 2007, PMID 18006823] [Shimada 2009, PMID 19445020]
- Downstream: RCHY1 inhibits (-) TP53 by ubiquitination [Hollstein 2010, PMID 19918835]
- Downstream: RCHY1 inhibits (-) HDAC1 by ubiquitination [Logan 2006, PMID 16914734]
- Interacts with: IDH3A (IP) [PMID 16713569]; UBC (IP) [PMID 17568776]; ATN1 (IP) [PMID 16713569]; ALG3 (IP) [PMID 16713569]; GFI1B (IP) [PMID 16713569]; RPL3 (IP) [PMID 16713569]; CHKA (IP) [PMID 16713569]; TP53 (IP) [PMID 16713569, 17568776]; CALM3 (IP) [PMID 17568776]; CAMK2A [PMID 17568776]; UBE2D4 (Y2H) [PMID 19549727]; CAPN15 (IP) [PMID 16713569]; AR (IP) [PMID 12200228, 16713569]; EIF3C (IP) [PMID 16713569]; ARL5B (IP) [PMID 16713569]